Attenuated Mycoplasma bovis strain promotes apoptosis of bovine macrophages by upregulation of CHOP expression
The attenuated Mycoplasma bovis strain promotes apoptosis of bovine macrophages by upregulation of CHOP expression. Hui Zhang, et al. Front Microbiol. 2022;13:925209. PMC9381834, F7

The attenuated M. bovis strain P150 induces higher apoptosis of BoMac through a CHOP-upregulated mechanism via the protein kinase R-like endoplasmic reticulum kinase (PERK)-dependent signal pathway activation. After M. bovis P150 is infected, it induces an ER stress and activates phosphorylation of PERK and subsequently with the ability to phosphorylate EIF2α. The result is the induction of ATF4 mRNA expression, which upregulates the expression of proapoptotic genes, e.g., CHOP and GADD45A. CHOP, the key downstream target of ATF4, as well as GADD45A, are upregulated and subsequently promoted apoptosis. Finally, the apoptosis of cell was increased that might be associated with a lower level of mycoplasma intracellular survival. The PERK/EIF2a/ATF4/CHOP/GADD45A axis is certainly involved in both survival and apoptotic signaling pathways.

Text mining of the figure suggests these Homo sapiens genes: ATF4, DDIT3, EIF2AK3, EIF2S1, EIF2S3, EIF2S2, ABL1, ANPEP, CTR9, CHAF1A, RAB3GAP2, PIK3R4
